Caption: A current model of the ACE2 signaling pathway involved in SARS-CoV-induced CCL2 expression. Infection of lung epithelial cells with SARS-CoV induces casein kinase II (CK II)-mediated phosphorylation of the ACE2 receptor, leading to the activation of ERK1/2 and AP-1 and the upregulation of CCL2. Ras, Raf, and MEK may contribute to the SARS-CoV-induced ERK1/2 activation and CCL2 upregulation. The elevated level of CCL2 protein detected in the sera of SARS-CoV-infected patients may account for the development of lung fibrosis.
Paper: Upregulation of the Chemokine (C-C Motif) Ligand 2 via a Severe Acute Respiratory Syndrome Coronavirus Spike-ACE2 Signaling Pathway . I-Yin Chen, et al. J Virol. 2010 Aug;84(15):7703-7712. PMC2897593, F14
Pathway figure: Current model of the ACE2 signaling pathway involved in SARS-CoV-induced CCL2 expression
